capsule polysaccharide biosynthesis locus of Acinetobacter baumannii (PUL0062)

Experimentally studied polysaccharide utilization locus (dbCAN-PUL).
Substrate: capsule polysaccharide
Direction: biosynthesis
Organism: Acinetobacter baumannii
Genome: NZ_KB849308.1, 571525-595000
Loci: wzc- wzb- wza- gna+ wzx+ gtr75+ gtr76+ wzy+ gtr77+ gtr9+ itrA2+ gaIU+ ugd+ gpi+ gen1+ pgt1+ pgm- 
Evidence: NMR, sequence homology analysis
PMID: 31421354
CAZyme families: GT2,GT2,GT4,GT2
Paper: Acinetobacter baumannii K116 capsular polysaccharide structure is a hybrid of the K14 and revised K37 structures. 31421354, Carbohydr Res. 2019 Oct 1;484:107774. doi: 10.1016/j.carres.2019.107774. Epub 2019 Aug 8.

The genome of Acinetobacter baumannii clinical isolate, MAR-303, recovered in Russia was sequenced and found to contain a novel gene cluster at the A. baumannii K locus for capsule biosynthesis. The gene cluster, designated KL116, included four genes for glycosyltransferases (Gtrs) and a gene for a Wzy polymerase responsible for joining oligosaccharide K units into the capsular polysaccharide (CPS). The arrangement of KL116 was a hybrid of previously described A. baumannii gene clusters, with two gtr genes and the wzy gene shared by KL37 and the two other gtr genes found in KL14. The structure of the K116 CPS was established by sugar analysis and Smith degradation, along with one- and two-dimensional (1)H and (13)C NMR spectroscopy. The CPS is composed of branched pentasaccharide K units containing only neutral sugars, with three monosaccharides in the main chain and a disaccharide side chain. The K116 unit shares internal sugar linkages with the K14 and K37 units, corresponding to the presence of shared gtr genes in the gene clusters. However, the specific linkage formed by Wzy was discrepant between K116 and the previously reported K37 CPS produced by A. baumannii isolate NIPH146. The K37 structure was therefore revised in this study, and the corrected Wzy linkage found to be identical to the Wzy linkage in K116. The KL116, KL14 and KL37 gene clusters were found in genomes of a variety of A. baumannii strain backgrounds, indicating their global distribution.

Genes in order:

F979_RS06965, 1-723 (-)
F979_RS06970, 917-3112 (-): transporter, TC 8.A.3.3.3
F979_RS06975, 3134-3562 (-)
F979_RS06980, 3564-4664 (-): transporter, TC 1.B.18.3.1
F979_RS06985 (tviB), 4869-6146 (+)
F979_RS06990, 6149-7438 (+)
F979_RS06995, 7438-8385 (+): CAZyme, GT2 + GT2_Glycos_transf_2
F979_RS07000, 8535-9542 (+): CAZyme, GT2 + GT2_Glycos_transf_2
F979_RS07005, 9549-10589 (+)
F979_RS07010, 10603-11637 (+): CAZyme, GT4
F979_RS07015, 11644-12471 (+): CAZyme, GT2 + GT2_Glycos_transf_2
F979_RS07020, 12484-13104 (+): transporter, TC 9.B.18.1.2
F979_RS07025 (galU), 13129-14004 (+)
F979_RS07030, 14120-15382 (+)
F979_RS07035, 15379-17049 (+)
F979_RS07040 (galE), 17042-18061 (+)
F979_RS07045, 18377-20038 (+)
F979_RS07050, 20065-21435 (-)
F979_RS07055 (lldP), 21815-23476 (+): transporter, TC 2.A.14.1.1